Reaction: H(+) (MNXM1) + ADP (MNXM40333) + Nucleoside-Diphosphates (MNXM588202) = ATP (MNXM3) + nucleoside 5'-phosphate (MNXM737906)
Mass and charge balanced.
Compounds:
- H(+) (MNXM1; mnx:PROTON), H, charge 1, SMILES [H+]
- ADP (MNXM40333; chebi:456216), C10H12N5O10P2, charge -3, SMILES NC1=NC=NC2=C1N=CN2[C@@H]1O[C@H](COP(=O)([O-])OP(=O)([O-])[O-])[C@@H](O)[C@H]1O
- Nucleoside-Diphosphates (MNXM588202; seedM:cpd27685), C5H8O9P2*2, charge -2, SMILES [*][C@@H]1[C@H](O)[C@@H](COP(=O)([O-])OP(=O)([O-])O)O[C@H]1[*]
- ATP (MNXM3; chebi:30616), C10H12N5O13P3, charge -4, SMILES NC1=NC=NC2=C1N=CN2[C@@H]1O[C@H](COP(=O)([O-])OP(=O)([O-])OP(=O)([O-])[O-])[C@@H](O)[C@H]1O
- nucleoside 5'-phosphate (MNXM737906; chebi:16701), C5H9O6P*2, charge 0, SMILES [*][C@@H]1[C@H](O)[C@@H](COP(=O)(O)O)O[C@H]1[*]

The same reaction in each source database:
- ModelSEED: ATP + H+ + Nucleoside-Monophosphates = ADP + Nucleoside-Diphosphates

Names: NMP-kinase; ATP:nucleoside-phosphate phosphotransferase; NUCLEOSIDE-PHOSPHATE-KINASE-RXN.c; nucleoside-phosphate kinase
EC numbers: 2.7.4.4 (nucleoside-phosphate kinase)
Source identifiers: ModelSEED rxn20463
MetaNetX MNXR175609
